Organism: Micrococcus luteus (strain ATCC 4698 / DSM 20030 / JCM 1464 / CCM 169 / CCUG 5858 / IAM 1056 / NBRC 3333 / NCIMB 9278 / NCTC 2665 / VKM Ac-2230) (Micrococcus lysodeikticus)

Sub-pathway: CO(2) and NH(3) from urea (urease route)
Step 1 of 1: Urease subunit gamma, gene ureA (Mlut_03420), UniProt C5C8U1, EC 3.5.1.5
  urea + 2 H2O + H(+) = hydrogencarbonate + 2 NH4(+) [RHEA:20557]
  Location: Cytoplasm
  Evidence for the pathway: by sequence model
Step 1 of 1: Urease subunit beta, gene ureB (Mlut_03430), UniProt C5C8U2, EC 3.5.1.5
  urea + 2 H2O + H(+) = hydrogencarbonate + 2 NH4(+) [RHEA:20557]
  Location: Cytoplasm
  Evidence for the pathway: by sequence model
Step 1 of 1: Urease subunit alpha, gene ureC (Mlut_03440), UniProt C5C8U3, EC 3.5.1.5
  urea + 2 H2O + H(+) = hydrogencarbonate + 2 NH4(+) [RHEA:20557]
  Cofactors: Ni cation
  Location: Cytoplasm
  Evidence for the pathway: by sequence model

Pathway: urea degradation (nitrogen metabolism) in Micrococcus luteus (strain ATCC 4698 / DSM 20030 / JCM 1464 / CCM 169 / CCUG 5858 / IAM 1056 / NBRC 3333 / NCIMB 9278 / NCTC 2665 / VKM Ac-2230) (Micrococcus lysodeikticus).
